Relations of Homo sapiens PARP10 in Comparative Toxicogenomics Database, through Pathway Commons

PARP10 controls production of NAD [PMID 33051211].
PARP10 is affected by 17beta-estradiol [PMID 31614463]; Arsenic [PMID 18414638]; FR900359 [PMID 37730182]; all-trans-retinoic acid [PMID 33167477]; aristolochic acid A [PMID 33212167]; benzo[a]pyrene [PMID 27901495]; benzo[a]pyrene diol epoxide I [PMID 20382639]; bisphenol A [PMID 31601247]; cisplatin [PMID 27392435]; disodium selenite [PMID 18175754]; doxorubicin [PMID 29803840]; ethyl methanesulfonate [PMID 23649840]; formaldehyde [PMID 23649840]; methyl methanesulfonate [PMID 23649840]; nickel atom [PMID 24768652, 25583101]; ozone [PMID 35430440]; paracetamol [PMID 29067470, 33387578]; pentanal [PMID 26079696]; sodium arsenite [PMID 34032870]; sunitinib [PMID 31533062]; temozolomide [PMID 31758290]; triclosan [PMID 30510588]; valproic acid [PMID 28001369, 29154799]; veliparib.